# amine sulfotransferase
KEGG ortholog K16949
Symbol: SULT3A
EC: 2.8.2.3

## Reactions catalysed
* 3'-Phosphoadenylyl sulfate + Aniline <=> Adenosine 3',5'-bisphosphate + Benzenamine sulfate (R01861)
